Pathway figure: Sex chromosome aneuploidies give rise to changes in the circular RNA profile: A circular transcriptome-wide study of Turner and Klinefelter syndrome across different tissues
Paper: Sex chromosome aneuploidies give rise to changes in the circular RNA profile: A circular transcriptome-wide study of Turner and Klinefelter syndrome across different tissues. Emma B. Johannsen, et al. Front Genet. 2022;13:928874. PMC9355307, F4
Possible Homo sapiens genes, matched automatically to the figure's text: PVR, BAG3, SP1, TOP1, NRAS, ATP11B, ZNF175, NHLRC3, CXCL5, CD81, CD55, ACTR2, DEFA1, ADAR, SRPK1, TRIM22, CHUK, APP, FGL2, TPO, CTTN, MDM2, TBK1, CD46, HRAS, SOD2, NAMPT, PDGFB, IFNAR1, RICTOR, IFNGR1, PTGS1, SMAD3, VAMP7, PSAP, ANXA3, APRT, ADAM10, FTH1, PGRMC1, SLCO4C1, KPNB1, SNAP23, APAF1, CTSA, RAP2C, GGH, MME, OSTF1, PSMD14, CD36, VCL, LCN2, B2M, LTA4H, MAPK14, MPL, LPL, TNFSF10, RAF1, IFNGR2, TLR4, MNDA, MAPK1, BRI3, VAPA, DYNLT1, TRAPPC1, MIR1297, PSMD13, RAB7A, RAB31, RAB27A, RAB10, RAB37
Possible Mus musculus genes, matched automatically to the figure's text: Pvr, Bag3, Sp1, Top1, Nras, Atp11b, Nhlrc3, Cxcl5, Cd81, Cd55, Actr2, Defa1, Adar, Srpk1, Chuk, App, Fgl2, Tpo, Cttn, Mdm2, Tbk1, Cd46, Hras, Sod2, Nampt, Pdgfb, Ifnar1, Rictor, Ifngr1, Ptgs1, Smad3, Vamp7, Psap, Anxa3, Aprt, Adam10, Fth1, Pgrmc1, Slco4c1, Kpnb1, Snap23, Apaf1, Ctsa, Rap2c, Ggh, Mme, Ostf1, Psmd14, Cd36, Vcl, Lcn2, B2m, Lta4h, Mapk14, Mpl, Lpl, Tnfsf10, Raf1, Ifngr2, Tlr4, Mapk1, Bri3, Vapa, Trappc1, Psmd13, Rab31, Rab27a, Rab10, Rab37

Caption: Proposed circRNA-miRNA-mRNA network affecting immune function in 45,X blood. (A) Differentially expressed circRNAs (circle), predicted miRNA targets supported by ≥ 2 AGO CLIP-seq experiments (traingle) and potential mRNA targets (square), differentially expressed and enriched for immune functions. Up- and downregulated circRNAs and mRNAs are colored in blue and orange. Framed genes are matched to their respective affiliation to ontologies related to immune functions; orange for Infection (Disease Ontology), blue for Neutrophil Degranulation (Gene Ontology Biological Process) and grey for Neutrophil Mediated Immunity (Gene Ontology Biological Process), Neutrophil Activation Involved Immune Response (Gene Ontology Biological Process) and Neutrophil Degranulation (Reactome). (B) Immune system-related gene ontology and pathway enrichment for differentially expressed genes in the 45,X vs. 46, XX contrast in blood, targeted by miRNAs predicted to interact with differentially expressed circRNAs.
